Pathways of viral sensing and TLR signaling, metabolism, cell motility and protein export are enriched in the NK RMtsig
Delineation and Modulation of the Natural Killer Cell Transcriptome in Rhesus Macaques During ZIKV and SIV Infections. Malika Aid, et al. Front Cell Infect Microbiol. 2020;10:194. PMC7201019, F5

Pathways of viral sensing and TLR signaling, metabolism, cell motility and protein export are enriched in the NK RMtsig. (A–C) Gene networks representing pathways of viral sensing, TLR signaling, inflammasome (A), metabolism pathways (B) and cell motility and protein export pathways (C) enriched in the NK RMtsig. Genes shared by 2 or more pathways were highlighted with full red boxes, where red color gradient represents the number of pathways that share this gene. Unique genes for each pathway were shown in empty boxes.

Candidate Homo sapiens genes, from OCR of the figure and alias matching: MDH2, RETSAT, CTSS, IDUA, UROD, ALDOA, HADH, LYN, GUSB, ST2, JUN, TEK, PC, FOS, ACAN, RELA, UROS, CCS, MTOR, ADK, FLNA, TG, CLTA, PTEN, NAPA, RHOA, TCPT
